MNXR205209: reaction in the MetaNetX namespace

Reaction: CMP (MNXM1103302) + acetaminophen glutathione conjugate (MNXM2629) = CMP-N-acetyl-beta-neuraminate (MNXM1103953) + Sialyl-3-paragloboside (MNXM1563890)
Not balanced or not checked.

The same reaction in each source database:
- VMH HMR_0877: CMP-N-acetyl-beta-neuraminate(2-) + Sialyl-3-paragloboside => h + 3,8-LD1 + CMP
- VMH ST8SIA56g: CMP-N-acetyl-beta-neuraminate(2-) + Sialyl-3-paragloboside => h + 3,8-LD1 + CMP
